lorcaserin
Rattus norvegicus, Comparative Toxicogenomics Database, MeSH C506658

Lorcaserin results in increased mutagenesis of gene:
- Pik3ca (PMID 38851877)
